bisphenol A (part 18 of 39)
Homo sapiens, Comparative Toxicogenomics Database, MeSH C006780

- bisphenol A inhibits the reaction [IL1B protein results in increased abundance of Nitric Oxide] (PMID 20600708)
- bisphenol A promotes the reaction [Selenium deficiency results in increased expression of IL1B mRNA] (PMID 37422542)
- bisphenol A promotes the reaction [Selenium deficiency results in increased expression of IL1B protein] (PMID 37422542)
- Drugs, Chinese Herbal inhibits the reaction [bisphenol A results in increased expression of IL1B mRNA] (PMID 19415476)
- epigallocatechin gallate inhibits the reaction [bisphenol A affects the expression of IL1B mRNA] (PMID 35439536)
- Fulvestrant inhibits the reaction [bisphenol A affects the expression of IL1B mRNA] (PMID 35439536)
- necrostatin-1 inhibits the reaction [bisphenol A promotes the reaction [Selenium deficiency results in increased expression of IL1B mRNA]] (PMID 37422542)
- necrostatin-1 inhibits the reaction [bisphenol A promotes the reaction [Selenium deficiency results in increased expression of IL1B protein]] (PMID 37422542)
- [bisphenol A co-treated with Fulvestrant] results in increased methylation of IL1F10 gene (PMID 31601247)
- [bisphenol A co-treated with Fulvestrant] results in decreased methylation of IL1RAPL1 gene (PMID 31601247)
- [bisphenol A co-treated with Fulvestrant] results in increased methylation of IL1RL2 gene (PMID 31601247)
- bisphenol A affects the reaction [[Ionomycin co-treated with Tetradecanoylphorbol Acetate] results in increased secretion of IL2 protein] (PMID 29777833)
- [bisphenol A co-treated with Fulvestrant] results in decreased methylation of IL20RA gene (PMID 31601247)
- [bisphenol A co-treated with Fulvestrant] results in increased methylation of IL21R gene (PMID 31601247)
- Drugs, Chinese Herbal inhibits the reaction [bisphenol A results in increased expression of IL4 mRNA] (PMID 19415476)
- NFATC2 protein affects the reaction [bisphenol A results in decreased expression of IL4 mRNA] (PMID 31714645)
- [bisphenol A co-treated with Fulvestrant] results in decreased methylation of IL5RA gene (PMID 31601247)
- 3-(4-methylphenylsulfonyl)-2-propenenitrile inhibits the reaction [bisphenol A results in increased expression of IL6 mRNA] (PMID 31714645)
- 4-(6-bromo-1,3-benzodioxol-5-yl)-3a,4,5,9b-3H-cyclopenta(c)quinoline inhibits the reaction [bisphenol A results in increased expression of IL6 mRNA] (PMID 28466560)
- Acetylcysteine inhibits the reaction [bisphenol A promotes the reaction [Selenium deficiency results in increased expression of IL6 mRNA]] (PMID 37422542)
- Acetylcysteine inhibits the reaction [bisphenol A promotes the reaction [Selenium deficiency results in increased expression of IL6 protein]] (PMID 37422542)
- bisphenol A affects the reaction [[Ionomycin co-treated with Tetradecanoylphorbol Acetate] results in increased secretion of IL6 protein] (PMID 29777833)
- [bisphenol A co-treated with mono-(2-ethylhexyl)phthalate co-treated with mono-benzyl phthalate co-treated with monobutyl phthalate] results in increased expression of IL6 mRNA (PMID 30398665)
- [bisphenol A co-treated with Quercetin metabolite] results in increased expression of IL6 mRNA (PMID 36982678)
- [bisphenol A co-treated with Quercetin] results in increased expression of IL6 mRNA (PMID 36982678)
- [bisphenol A co-treated with Tetradecanoylphorbol Acetate] results in increased expression of and results in increased secretion of IL6 protein (PMID 25128825)
- [bisphenol A co-treated with Tetradecanoylphorbol Acetate] results in increased expression of IL6 mRNA (PMID 25128825)
- bisphenol A promotes the reaction [Selenium deficiency results in increased expression of IL6 mRNA] (PMID 37422542)
- bisphenol A promotes the reaction [Selenium deficiency results in increased expression of IL6 protein] (PMID 37422542)
- bisphenol A results in increased expression of and affects the secretion of IL6 protein (PMID 38302795)
- bisphenol A results in increased expression of and results in increased secretion of IL6 protein (PMID 39059691)
- Curcumin inhibits the reaction [bisphenol A results in increased expression of IL6 mRNA] (PMID 29793316)
- Curcumin inhibits the reaction [bisphenol A results in increased expression of IL6 protein] (PMID 29793316)
- Fulvestrant inhibits the reaction [[bisphenol A co-treated with Tetradecanoylphorbol Acetate] results in increased expression of IL6 protein] (PMID 25128825)
- IL6 protein affects the reaction [bisphenol A results in increased phosphorylation of STAT3 protein] (PMID 28466560)
- [naringenin co-treated with bisphenol A] results in increased expression of IL6 mRNA (PMID 36235125)
- [naringenin metabolite co-treated with bisphenol A] results in increased expression of IL6 mRNA (PMID 36235125)
- necrostatin-1 inhibits the reaction [bisphenol A promotes the reaction [Selenium deficiency results in increased expression of IL6 mRNA]] (PMID 37422542)
- necrostatin-1 inhibits the reaction [bisphenol A promotes the reaction [Selenium deficiency results in increased expression of IL6 protein]] (PMID 37422542)
- Phytochemicals inhibits the reaction [bisphenol A results in increased expression of IL6 mRNA] (PMID 20499049)
- prolinedithiocarbamate inhibits the reaction [[bisphenol A co-treated with Tetradecanoylphorbol Acetate] results in increased expression of IL6 protein] (PMID 25128825)
- U 0126 inhibits the reaction [[bisphenol A co-treated with Tetradecanoylphorbol Acetate] results in increased expression of IL6 protein] (PMID 25128825)
- bisphenol A results in increased expression of and results in increased secretion of IL8 protein (PMID 39059691)
- [INS protein co-treated with Dexamethasone co-treated with 1-Methyl-3-isobutylxanthine co-treated with Indomethacin co-treated with bisphenol A] results in decreased expression of ILDR1 mRNA (PMID 28628672)
- bisphenol A results in increased expression of and results in decreased methylation of IMPA1 mRNA (PMID 38354435)
- [bisphenol A co-treated with Fulvestrant] results in increased methylation of IMPA2 gene (PMID 31601247)
- [INS protein co-treated with Dexamethasone co-treated with 1-Methyl-3-isobutylxanthine co-treated with Indomethacin co-treated with bisphenol A] results in decreased expression of INF2 mRNA (PMID 28628672)
- [INS protein co-treated with Dexamethasone co-treated with 1-Methyl-3-isobutylxanthine co-treated with Indomethacin co-treated with bisphenol A] results in increased expression of ING2 mRNA (PMID 28628672)
- [INS protein co-treated with Dexamethasone co-treated with 1-Methyl-3-isobutylxanthine co-treated with Indomethacin co-treated with bisphenol A] results in decreased expression of ING5 mRNA (PMID 28628672)
- [bisphenol A co-treated with Fulvestrant] results in decreased methylation of INHBA-AS1 gene (PMID 31601247)
- [INS protein co-treated with Dexamethasone co-treated with 1-Methyl-3-isobutylxanthine co-treated with Indomethacin co-treated with bisphenol A] results in increased expression of INHBB mRNA (PMID 28628672)
- [bisphenol A co-treated with Fulvestrant] results in increased methylation of INHBC gene (PMID 31601247)
- [INS protein co-treated with Dexamethasone co-treated with 1-Methyl-3-isobutylxanthine co-treated with Indomethacin co-treated with bisphenol A] results in decreased expression of INHBC mRNA (PMID 28628672)
- [ginger extract results in increased abundance of Oils, Volatile] inhibits the reaction [bisphenol A results in decreased expression of INIP protein] (PMID 33376534)
- [bisphenol A co-treated with Fulvestrant] results in increased methylation of INO80C gene (PMID 31601247)
- [INS protein co-treated with Dexamethasone co-treated with 1-Methyl-3-isobutylxanthine co-treated with Indomethacin co-treated with bisphenol A] results in increased expression of INO80C mRNA (PMID 28628672)
- [bisphenol A co-treated with Fulvestrant] results in decreased methylation of INPP4A gene (PMID 31601247)
- [bisphenol A co-treated with Fulvestrant] results in increased methylation of INPP5A gene (PMID 31601247)
- [bisphenol A co-treated with Fulvestrant] results in decreased methylation of INPP5E gene (PMID 31601247)
- [bisphenol A co-treated with Fulvestrant] results in increased methylation of INS gene (PMID 31601247)
- bisphenol A inhibits the reaction [INS protein results in increased uptake of Glucose] (PMID 32623698)
- bisphenol A promotes the reaction [[Dexamethasone co-treated with 1-Methyl-3-isobutylxanthine co-treated with INS protein] results in decreased secretion of TNFRSF11B protein] (PMID 31016361)
- bisphenol A promotes the reaction [Glucose results in increased secretion of INS protein] (PMID 35457000)
- Fulvestrant inhibits the reaction [bisphenol A inhibits the reaction [INS protein results in increased uptake of Glucose]] (PMID 32623698)
- [INS protein co-treated with Dexamethasone co-treated with 1-Methyl-3-isobutylxanthine co-treated with Indomethacin co-treated with bisphenol A] affects the expression of LMAN2 mRNA (PMID 28628672)
- [INS protein co-treated with Dexamethasone co-treated with 1-Methyl-3-isobutylxanthine co-treated with Indomethacin co-treated with bisphenol A] affects the expression of ZBTB16 mRNA (PMID 28628672)
- [INS protein co-treated with Dexamethasone co-treated with 1-Methyl-3-isobutylxanthine co-treated with Indomethacin co-treated with bisphenol A] affects the expression of ZMYM6 mRNA (PMID 28628672)
- [INS protein co-treated with Dexamethasone co-treated with 1-Methyl-3-isobutylxanthine co-treated with Indomethacin co-treated with bisphenol A] results in decreased expression of INVS mRNA (PMID 28628672)
- [INS protein co-treated with Dexamethasone co-treated with 1-Methyl-3-isobutylxanthine co-treated with Indomethacin co-treated with bisphenol A] results in decreased expression of ITGA3 mRNA (PMID 28628672)
- [INS protein co-treated with Dexamethasone co-treated with 1-Methyl-3-isobutylxanthine co-treated with Indomethacin co-treated with bisphenol A] results in decreased expression of ITGA5 mRNA (PMID 28628672)
- [INS protein co-treated with Dexamethasone co-treated with 1-Methyl-3-isobutylxanthine co-treated with Indomethacin co-treated with bisphenol A] results in decreased expression of ITPRIP mRNA (PMID 28628672)
- [INS protein co-treated with Dexamethasone co-treated with 1-Methyl-3-isobutylxanthine co-treated with Indomethacin co-treated with bisphenol A] results in decreased expression of JMJD7-PLA2G4B mRNA (PMID 28628672)
- [INS protein co-treated with Dexamethasone co-treated with 1-Methyl-3-isobutylxanthine co-treated with Indomethacin co-treated with bisphenol A] results in decreased expression of JUP mRNA (PMID 28628672)
- [INS protein co-treated with Dexamethasone co-treated with 1-Methyl-3-isobutylxanthine co-treated with Indomethacin co-treated with bisphenol A] results in decreased expression of KIF2C mRNA (PMID 28628672)
- [INS protein co-treated with Dexamethasone co-treated with 1-Methyl-3-isobutylxanthine co-treated with Indomethacin co-treated with bisphenol A] results in decreased expression of KIF4A mRNA (PMID 28628672)
- [INS protein co-treated with Dexamethasone co-treated with 1-Methyl-3-isobutylxanthine co-treated with Indomethacin co-treated with bisphenol A] results in decreased expression of KITLG mRNA (PMID 28628672)
- [INS protein co-treated with Dexamethasone co-treated with 1-Methyl-3-isobutylxanthine co-treated with Indomethacin co-treated with bisphenol A] results in decreased expression of KLC2 mRNA (PMID 28628672)
- [INS protein co-treated with Dexamethasone co-treated with 1-Methyl-3-isobutylxanthine co-treated with Indomethacin co-treated with bisphenol A] results in decreased expression of KMO mRNA (PMID 28628672)
- [INS protein co-treated with Dexamethasone co-treated with 1-Methyl-3-isobutylxanthine co-treated with Indomethacin co-treated with bisphenol A] results in decreased expression of KNL1 mRNA (PMID 28628672)
- [INS protein co-treated with Dexamethasone co-treated with 1-Methyl-3-isobutylxanthine co-treated with Indomethacin co-treated with bisphenol A] results in decreased expression of KRT18 mRNA (PMID 28628672)
- [INS protein co-treated with Dexamethasone co-treated with 1-Methyl-3-isobutylxanthine co-treated with Indomethacin co-treated with bisphenol A] results in decreased expression of KRT18P65 mRNA (PMID 28628672)
- [INS protein co-treated with Dexamethasone co-treated with 1-Methyl-3-isobutylxanthine co-treated with Indomethacin co-treated with bisphenol A] results in decreased expression of KRT31 mRNA (PMID 28628672)
- [INS protein co-treated with Dexamethasone co-treated with 1-Methyl-3-isobutylxanthine co-treated with Indomethacin co-treated with bisphenol A] results in decreased expression of KRT34 mRNA (PMID 28628672)
- [INS protein co-treated with Dexamethasone co-treated with 1-Methyl-3-isobutylxanthine co-treated with Indomethacin co-treated with bisphenol A] results in decreased expression of LAMA1 mRNA (PMID 28628672)
- [INS protein co-treated with Dexamethasone co-treated with 1-Methyl-3-isobutylxanthine co-treated with Indomethacin co-treated with bisphenol A] results in decreased expression of LGALS7 mRNA (PMID 28628672)
- [INS protein co-treated with Dexamethasone co-treated with 1-Methyl-3-isobutylxanthine co-treated with Indomethacin co-treated with bisphenol A] results in decreased expression of LIAS mRNA (PMID 28628672)
- [INS protein co-treated with Dexamethasone co-treated with 1-Methyl-3-isobutylxanthine co-treated with Indomethacin co-treated with bisphenol A] results in decreased expression of LIG1 mRNA (PMID 28628672)
- [INS protein co-treated with Dexamethasone co-treated with 1-Methyl-3-isobutylxanthine co-treated with Indomethacin co-treated with bisphenol A] results in decreased expression of LIMS1 mRNA (PMID 28628672)
- [INS protein co-treated with Dexamethasone co-treated with 1-Methyl-3-isobutylxanthine co-treated with Indomethacin co-treated with bisphenol A] results in decreased expression of LINC00174 mRNA (PMID 28628672)
- [INS protein co-treated with Dexamethasone co-treated with 1-Methyl-3-isobutylxanthine co-treated with Indomethacin co-treated with bisphenol A] results in decreased expression of LINC00597 mRNA (PMID 28628672)
- [INS protein co-treated with Dexamethasone co-treated with 1-Methyl-3-isobutylxanthine co-treated with Indomethacin co-treated with bisphenol A] results in decreased expression of LINC00965 mRNA (PMID 28628672)
- [INS protein co-treated with Dexamethasone co-treated with 1-Methyl-3-isobutylxanthine co-treated with Indomethacin co-treated with bisphenol A] results in decreased expression of LINC01000 mRNA (PMID 28628672)
- [INS protein co-treated with Dexamethasone co-treated with 1-Methyl-3-isobutylxanthine co-treated with Indomethacin co-treated with bisphenol A] results in decreased expression of LMBR1L mRNA (PMID 28628672)
- [INS protein co-treated with Dexamethasone co-treated with 1-Methyl-3-isobutylxanthine co-treated with Indomethacin co-treated with bisphenol A] results in decreased expression of LMNA mRNA (PMID 28628672)
- [INS protein co-treated with Dexamethasone co-treated with 1-Methyl-3-isobutylxanthine co-treated with Indomethacin co-treated with bisphenol A] results in decreased expression of LMNB2 mRNA (PMID 28628672)
- [INS protein co-treated with Dexamethasone co-treated with 1-Methyl-3-isobutylxanthine co-treated with Indomethacin co-treated with bisphenol A] results in decreased expression of LRATD1 mRNA (PMID 28628672)
- [INS protein co-treated with Dexamethasone co-treated with 1-Methyl-3-isobutylxanthine co-treated with Indomethacin co-treated with bisphenol A] results in decreased expression of LRP1 mRNA (PMID 28628672)
- [INS protein co-treated with Dexamethasone co-treated with 1-Methyl-3-isobutylxanthine co-treated with Indomethacin co-treated with bisphenol A] results in decreased expression of LRP8 mRNA (PMID 28628672)
- [INS protein co-treated with Dexamethasone co-treated with 1-Methyl-3-isobutylxanthine co-treated with Indomethacin co-treated with bisphenol A] results in decreased expression of LRRC37A2 mRNA (PMID 28628672)
- [INS protein co-treated with Dexamethasone co-treated with 1-Methyl-3-isobutylxanthine co-treated with Indomethacin co-treated with bisphenol A] results in decreased expression of LTBP1 mRNA (PMID 28628672)
- [INS protein co-treated with Dexamethasone co-treated with 1-Methyl-3-isobutylxanthine co-treated with Indomethacin co-treated with bisphenol A] results in decreased expression of LY6K mRNA (PMID 28628672)
- [INS protein co-treated with Dexamethasone co-treated with 1-Methyl-3-isobutylxanthine co-treated with Indomethacin co-treated with bisphenol A] results in decreased expression of MACF1 mRNA (PMID 28628672)
- [INS protein co-treated with Dexamethasone co-treated with 1-Methyl-3-isobutylxanthine co-treated with Indomethacin co-treated with bisphenol A] results in decreased expression of MACROH2A1 mRNA (PMID 28628672)
- [INS protein co-treated with Dexamethasone co-treated with 1-Methyl-3-isobutylxanthine co-treated with Indomethacin co-treated with bisphenol A] results in decreased expression of MAFF mRNA (PMID 28628672)
- [INS protein co-treated with Dexamethasone co-treated with 1-Methyl-3-isobutylxanthine co-treated with Indomethacin co-treated with bisphenol A] results in decreased expression of MAP2K3 mRNA (PMID 28628672)
- [INS protein co-treated with Dexamethasone co-treated with 1-Methyl-3-isobutylxanthine co-treated with Indomethacin co-treated with bisphenol A] results in decreased expression of MAP3K14 mRNA (PMID 28628672)
- [INS protein co-treated with Dexamethasone co-treated with 1-Methyl-3-isobutylxanthine co-treated with Indomethacin co-treated with bisphenol A] results in decreased expression of MAP3K6 mRNA (PMID 28628672)
- [INS protein co-treated with Dexamethasone co-treated with 1-Methyl-3-isobutylxanthine co-treated with Indomethacin co-treated with bisphenol A] results in decreased expression of MARCHF4 mRNA (PMID 28628672)
- [INS protein co-treated with Dexamethasone co-treated with 1-Methyl-3-isobutylxanthine co-treated with Indomethacin co-treated with bisphenol A] results in decreased expression of MASTL mRNA (PMID 28628672)
- [INS protein co-treated with Dexamethasone co-treated with 1-Methyl-3-isobutylxanthine co-treated with Indomethacin co-treated with bisphenol A] results in decreased expression of MCFD2 mRNA (PMID 28628672)
- [INS protein co-treated with Dexamethasone co-treated with 1-Methyl-3-isobutylxanthine co-treated with Indomethacin co-treated with bisphenol A] results in decreased expression of MCTP1 mRNA (PMID 28628672)
- [INS protein co-treated with Dexamethasone co-treated with 1-Methyl-3-isobutylxanthine co-treated with Indomethacin co-treated with bisphenol A] results in decreased expression of ME1 mRNA (PMID 28628672)
- [INS protein co-treated with Dexamethasone co-treated with 1-Methyl-3-isobutylxanthine co-treated with Indomethacin co-treated with bisphenol A] results in decreased expression of MECR mRNA (PMID 28628672)
- [INS protein co-treated with Dexamethasone co-treated with 1-Methyl-3-isobutylxanthine co-treated with Indomethacin co-treated with bisphenol A] results in decreased expression of METTL21A mRNA (PMID 28628672)
- [INS protein co-treated with Dexamethasone co-treated with 1-Methyl-3-isobutylxanthine co-treated with Indomethacin co-treated with bisphenol A] results in decreased expression of MFF mRNA (PMID 28628672)
- [INS protein co-treated with Dexamethasone co-treated with 1-Methyl-3-isobutylxanthine co-treated with Indomethacin co-treated with bisphenol A] results in decreased expression of MIA2 mRNA (PMID 28628672)
- [INS protein co-treated with Dexamethasone co-treated with 1-Methyl-3-isobutylxanthine co-treated with Indomethacin co-treated with bisphenol A] results in decreased expression of MICAL1 mRNA (PMID 28628672)
- [INS protein co-treated with Dexamethasone co-treated with 1-Methyl-3-isobutylxanthine co-treated with Indomethacin co-treated with bisphenol A] results in decreased expression of MICU3 mRNA (PMID 28628672)
- [INS protein co-treated with Dexamethasone co-treated with 1-Methyl-3-isobutylxanthine co-treated with Indomethacin co-treated with bisphenol A] results in decreased expression of MLKL mRNA (PMID 28628672)
- [INS protein co-treated with Dexamethasone co-treated with 1-Methyl-3-isobutylxanthine co-treated with Indomethacin co-treated with bisphenol A] results in decreased expression of MLLT10 mRNA (PMID 28628672)
- [INS protein co-treated with Dexamethasone co-treated with 1-Methyl-3-isobutylxanthine co-treated with Indomethacin co-treated with bisphenol A] results in decreased expression of MLXIPL mRNA (PMID 28628672)
- [INS protein co-treated with Dexamethasone co-treated with 1-Methyl-3-isobutylxanthine co-treated with Indomethacin co-treated with bisphenol A] results in decreased expression of MMP11 mRNA (PMID 28628672)
- [INS protein co-treated with Dexamethasone co-treated with 1-Methyl-3-isobutylxanthine co-treated with Indomethacin co-treated with bisphenol A] results in decreased expression of MOK mRNA (PMID 28628672)
- [INS protein co-treated with Dexamethasone co-treated with 1-Methyl-3-isobutylxanthine co-treated with Indomethacin co-treated with bisphenol A] results in decreased expression of MOSMO mRNA (PMID 28628672)
- [INS protein co-treated with Dexamethasone co-treated with 1-Methyl-3-isobutylxanthine co-treated with Indomethacin co-treated with bisphenol A] results in decreased expression of MRPL27 mRNA (PMID 28628672)
- [INS protein co-treated with Dexamethasone co-treated with 1-Methyl-3-isobutylxanthine co-treated with Indomethacin co-treated with bisphenol A] results in decreased expression of MRPL52 mRNA (PMID 28628672)
- [INS protein co-treated with Dexamethasone co-treated with 1-Methyl-3-isobutylxanthine co-treated with Indomethacin co-treated with bisphenol A] results in decreased expression of MRPS11 mRNA (PMID 28628672)
- [INS protein co-treated with Dexamethasone co-treated with 1-Methyl-3-isobutylxanthine co-treated with Indomethacin co-treated with bisphenol A] results in decreased expression of MTHFD1L mRNA (PMID 28628672)
- [INS protein co-treated with Dexamethasone co-treated with 1-Methyl-3-isobutylxanthine co-treated with Indomethacin co-treated with bisphenol A] results in decreased expression of MYCBP2 mRNA (PMID 28628672)
- [INS protein co-treated with Dexamethasone co-treated with 1-Methyl-3-isobutylxanthine co-treated with Indomethacin co-treated with bisphenol A] results in decreased expression of MYO1C mRNA (PMID 28628672)
- [INS protein co-treated with Dexamethasone co-treated with 1-Methyl-3-isobutylxanthine co-treated with Indomethacin co-treated with bisphenol A] results in decreased expression of MYO5A mRNA (PMID 28628672)
- [INS protein co-treated with Dexamethasone co-treated with 1-Methyl-3-isobutylxanthine co-treated with Indomethacin co-treated with bisphenol A] results in decreased expression of MYOF mRNA (PMID 28628672)
- [INS protein co-treated with Dexamethasone co-treated with 1-Methyl-3-isobutylxanthine co-treated with Indomethacin co-treated with bisphenol A] results in decreased expression of MYPN mRNA (PMID 28628672)
- [INS protein co-treated with Dexamethasone co-treated with 1-Methyl-3-isobutylxanthine co-treated with Indomethacin co-treated with bisphenol A] results in decreased expression of NAV2 mRNA (PMID 28628672)
- [INS protein co-treated with Dexamethasone co-treated with 1-Methyl-3-isobutylxanthine co-treated with Indomethacin co-treated with bisphenol A] results in decreased expression of NBPF10 mRNA (PMID 28628672)
- [INS protein co-treated with Dexamethasone co-treated with 1-Methyl-3-isobutylxanthine co-treated with Indomethacin co-treated with bisphenol A] results in decreased expression of NBPF11 mRNA (PMID 28628672)
- [INS protein co-treated with Dexamethasone co-treated with 1-Methyl-3-isobutylxanthine co-treated with Indomethacin co-treated with bisphenol A] results in decreased expression of NBPF14 mRNA (PMID 28628672)
- [INS protein co-treated with Dexamethasone co-treated with 1-Methyl-3-isobutylxanthine co-treated with Indomethacin co-treated with bisphenol A] results in decreased expression of NCEH1 mRNA (PMID 28628672)
- [INS protein co-treated with Dexamethasone co-treated with 1-Methyl-3-isobutylxanthine co-treated with Indomethacin co-treated with bisphenol A] results in decreased expression of NCOA6 mRNA (PMID 28628672)
- [INS protein co-treated with Dexamethasone co-treated with 1-Methyl-3-isobutylxanthine co-treated with Indomethacin co-treated with bisphenol A] results in decreased expression of NDRG4 mRNA (PMID 28628672)
- [INS protein co-treated with Dexamethasone co-treated with 1-Methyl-3-isobutylxanthine co-treated with Indomethacin co-treated with bisphenol A] results in decreased expression of NETO2 mRNA (PMID 28628672)
- [INS protein co-treated with Dexamethasone co-treated with 1-Methyl-3-isobutylxanthine co-treated with Indomethacin co-treated with bisphenol A] results in decreased expression of NFAT5 mRNA (PMID 28628672)
- [INS protein co-treated with Dexamethasone co-treated with 1-Methyl-3-isobutylxanthine co-treated with Indomethacin co-treated with bisphenol A] results in decreased expression of NICOL1 mRNA (PMID 28628672)
- [INS protein co-treated with Dexamethasone co-treated with 1-Methyl-3-isobutylxanthine co-treated with Indomethacin co-treated with bisphenol A] results in decreased expression of NKTR mRNA (PMID 28628672)
- [INS protein co-treated with Dexamethasone co-treated with 1-Methyl-3-isobutylxanthine co-treated with Indomethacin co-treated with bisphenol A] results in decreased expression of NMRAL2P mRNA (PMID 28628672)
- [INS protein co-treated with Dexamethasone co-treated with 1-Methyl-3-isobutylxanthine co-treated with Indomethacin co-treated with bisphenol A] results in decreased expression of NOL8 mRNA (PMID 28628672)
- [INS protein co-treated with Dexamethasone co-treated with 1-Methyl-3-isobutylxanthine co-treated with Indomethacin co-treated with bisphenol A] results in decreased expression of NOTCH2NLA mRNA (PMID 28628672)
- [INS protein co-treated with Dexamethasone co-treated with 1-Methyl-3-isobutylxanthine co-treated with Indomethacin co-treated with bisphenol A] results in decreased expression of NOXA1 mRNA (PMID 28628672)
- [INS protein co-treated with Dexamethasone co-treated with 1-Methyl-3-isobutylxanthine co-treated with Indomethacin co-treated with bisphenol A] results in decreased expression of NPIPA1 mRNA (PMID 28628672)
- [INS protein co-treated with Dexamethasone co-treated with 1-Methyl-3-isobutylxanthine co-treated with Indomethacin co-treated with bisphenol A] results in decreased expression of NPIPB1P mRNA (PMID 28628672)
- [INS protein co-treated with Dexamethasone co-treated with 1-Methyl-3-isobutylxanthine co-treated with Indomethacin co-treated with bisphenol A] results in decreased expression of NPIPB5 mRNA (PMID 28628672)
- [INS protein co-treated with Dexamethasone co-treated with 1-Methyl-3-isobutylxanthine co-treated with Indomethacin co-treated with bisphenol A] results in decreased expression of NPM1P8 mRNA (PMID 28628672)
- [INS protein co-treated with Dexamethasone co-treated with 1-Methyl-3-isobutylxanthine co-treated with Indomethacin co-treated with bisphenol A] results in decreased expression of NSUN5 mRNA (PMID 28628672)
- [INS protein co-treated with Dexamethasone co-treated with 1-Methyl-3-isobutylxanthine co-treated with Indomethacin co-treated with bisphenol A] results in decreased expression of NSUN5P1 mRNA (PMID 28628672)
- [INS protein co-treated with Dexamethasone co-treated with 1-Methyl-3-isobutylxanthine co-treated with Indomethacin co-treated with bisphenol A] results in decreased expression of NUDT14 mRNA (PMID 28628672)
- [INS protein co-treated with Dexamethasone co-treated with 1-Methyl-3-isobutylxanthine co-treated with Indomethacin co-treated with bisphenol A] results in decreased expression of OCIAD2 mRNA (PMID 28628672)
- [INS protein co-treated with Dexamethasone co-treated with 1-Methyl-3-isobutylxanthine co-treated with Indomethacin co-treated with bisphenol A] results in decreased expression of OIP5 mRNA (PMID 28628672)
- [INS protein co-treated with Dexamethasone co-treated with 1-Methyl-3-isobutylxanthine co-treated with Indomethacin co-treated with bisphenol A] results in decreased expression of OLFML2A mRNA (PMID 28628672)
- [INS protein co-treated with Dexamethasone co-treated with 1-Methyl-3-isobutylxanthine co-treated with Indomethacin co-treated with bisphenol A] results in decreased expression of OR8B8 mRNA (PMID 28628672)
- [INS protein co-treated with Dexamethasone co-treated with 1-Methyl-3-isobutylxanthine co-treated with Indomethacin co-treated with bisphenol A] results in decreased expression of ORC2 mRNA (PMID 28628672)
- [INS protein co-treated with Dexamethasone co-treated with 1-Methyl-3-isobutylxanthine co-treated with Indomethacin co-treated with bisphenol A] results in decreased expression of ORC6 mRNA (PMID 28628672)
- [INS protein co-treated with Dexamethasone co-treated with 1-Methyl-3-isobutylxanthine co-treated with Indomethacin co-treated with bisphenol A] results in decreased expression of ORM1 mRNA (PMID 28628672)
- [INS protein co-treated with Dexamethasone co-treated with 1-Methyl-3-isobutylxanthine co-treated with Indomethacin co-treated with bisphenol A] results in decreased expression of OSBPL3 mRNA (PMID 28628672)
